L-Glutamate 5-semialdehyde <=> (S)-1-Pyrroline-5-carboxylate + H2O
KEGG reaction R03314

## Equation
L-Glutamate 5-semialdehyde <=> (S)-1-Pyrroline-5-carboxylate + H2O

## Compounds
  H2O (C00001, H2O)
  L-Glutamate 5-semialdehyde (C01165, C5H9NO3)
  (S)-1-Pyrroline-5-carboxylate (C03912, C5H7NO2)

## Substrate-product pairs
  L-Glutamate 5-semialdehyde / (S)-1-Pyrroline-5-carboxylate (RC00694)

## Pathways
  Arginine and proline metabolism (map00330)
  Carbapenem biosynthesis (map00332)
  Metabolic pathways (map01100)
  Biosynthesis of secondary metabolites (map01110)
  Biosynthesis of amino acids (map01230)

## Modules
  Proline biosynthesis, glutamate => proline (M00015)
  Proline degradation, proline => glutamate (M00970)
  Proline metabolism (M00972)

## Comment
  non enzymatic

## Cross-references
  RHEA: 28237
